1-Acyl-glycerone 3-phosphate, yeast-specific (cpd15193) in ModelSEED biochemistry

formula C4H5O7PR, charge -1, mass 197.0

BiGG 1agly3p_SC

Formed in:
- Glycerone-phosphate + 0.27 Palmitoyl-CoA + 0.05 strcoa + 0.06 Lauroyl-CoA + 0.1 Myristoyl-CoA + 0.02 Decanoyl-CoA + 0.17 Hexadecenoyl-CoA + 0.09 Octadecynoyl-CoA + 0.24 Octadecenoyl-CoA <=> CoA + 0.01 1-Acyl-glycerone 3-phosphate, yeast-specific (rxn09547)
Consumed in:
- NADPH + 0.01 1-Acyl-glycerone 3-phosphate, yeast-specific <=> NADP + 0.97 H+ + 0.01 1-Acyl-sn-glycerol 3-phosphate (rxn09556)